Curated chemical-gene interactions, Comparative Toxicogenomics Database
Organism: Homo sapiens

Interactions in context:
- the compound inhibits the reaction [SLC6A2 protein results in increased import of Biogenic Monoamines analog] (PMID 28506818)
- the compound inhibits the reaction [SLC6A2 protein results in increased import of Fluorescent Dyes] (PMID 28506818)
- the compound inhibits the reaction [SLC6A3 protein results in increased import of Biogenic Monoamines analog] (PMID 28506818)
- the compound inhibits the reaction [SLC6A3 protein results in increased import of Fluorescent Dyes] (PMID 28506818)
- the compound inhibits the reaction [SLC6A3 protein results in increased uptake of Dopamine] (PMID 31009648)
- the compound inhibits the reaction [SLC6A4 protein results in increased import of Biogenic Monoamines analog] (PMID 28506818)
- the compound inhibits the reaction [SLC6A4 protein results in increased import of Fluorescent Dyes] (PMID 28506818)

Compound: 4-fluoroamphetamine (MeSH C040639)
